# rseA regulon

Organism: Escherichia coli str. K-12 substr. MG1655
Source: Abasy Atlas

Repressed targets (1):
- rpoE (b2573), RNA polymerase, sigma 24 (sigma E) factor: weak evidence

Regulator gene: b2572, anti-sigma-E factor RseA
